erythrulose-1-phosphate formaldehyde-lyase (glycerone-phosphate-forming)
KEGG reaction R01014

[Equation]
Erythrulose 1-phosphate <=> Glycerone phosphate + Formaldehyde

[Compounds]
  Formaldehyde (C00067, CH2O)
  Glycerone phosphate (C00111, C3H7O6P)
  Erythrulose 1-phosphate (C03394, C4H9O7P)

[Substrate-product pairs]
  Formaldehyde / Erythrulose 1-phosphate (RC00421)
  Glycerone phosphate / Erythrulose 1-phosphate (RC00422)

[Enzymes]
  ketotetrose-phosphate aldolase (EC 4.1.2.2)

[Cross-references]
  RHEA: 20935
